aqp3b (ZFIN:ZDB-GENE-040724-66)
GO-CAM causal activity model. Organism: Danio rerio.

Annotated activities:
- aqp3b has arsenite transmembrane transporter activity [direct assay: PMID 19939263]
- aqp3b has glycerol transmembrane transporter activity [direct assay: PMID 20149227]
- aqp3b has urea transmembrane transporter activity [direct assay: PMID 20149227]
- aqp3b has water transmembrane transporter activity [direct assay: PMID 19939263]